Organism: Escherichia coli O17:K52:H18 (strain UMN026 / ExPEC)

Sub-pathway: XMP from xanthine
Step 1 of 1: Xanthine-guanine phosphoribosyltransferase, gene gpt (ECUMN_0304), UniProt B7N8G9, EC 2.4.2.-, 2.4.2.22
  guanine + 5-phospho-alpha-D-ribose 1-diphosphate => GMP + diphosphate [RHEA:25424]
  xanthine + 5-phospho-alpha-D-ribose 1-diphosphate => XMP + diphosphate [RHEA:10800]
  hypoxanthine + 5-phospho-alpha-D-ribose 1-diphosphate => IMP + diphosphate [RHEA:17973]
  Cofactors: Mg(2+)
  Location: Cell inner membrane; Peripheral membrane protein
  Evidence for the pathway: by sequence model

Pathway: XMP biosynthesis via salvage pathway (purine metabolism) in Escherichia coli O17:K52:H18 (strain UMN026 / ExPEC).
